# Bile acid receptor (gene NR1H4, UniProt Q3SZL0, BMDBP01586)

Organism: Bos taurus
Type: enzyme
General function: Involved in sequence-specific DNA binding
Specific function: Ligand-activated transcription factor. Receptor for bile acids (BAs) such as chenodeoxycholic acid (CDCA), lithocholic acid, deoxycholic acid (DCA) and allocholic acid (ACA). Plays a essential role in BA homeostasis through the regulation of genes involved in BA synthesis, conjugation and enterohepatic circulation. Also regulates lipid and glucose homeostasis and is involved innate immune response. The FXR-RXR heterodimer binds predominantly to farnesoid X receptor response elements (FXREs) containing two inverted repeats of the consensus sequence 5'-AGGTCA-3' in which the monomers are spaced by 1 nucleotide (IR-1) but also to tandem repeat DR1 sites with lower affinity, and can be activated by either FXR or RXR-specific ligands. It is proposed that monomeric nuclear receptors such as NR5A2/LRH-1 bound to coregulatory nuclear responsive element (NRE) halfsites located in close proximity to FXREs modulate transcriptional activity. In the liver activates transcription of the corepressor NR0B2 thereby indirectly inhibiting CYP7A1 and CYP8B1 (involved in BA synthesis) implicating at least in part histone demethylase KDM1A resulting in epigenomic repression, and SLC10A1/NTCP (involved in hepatic uptake of conjugated BAs). Activates transcription of the repressor MAFG (involved in regulation of BA synthesis). Activates transcription of SLC27A5/BACS and BAAT (involved in BA conjugation), ABCB11/BSEP (involved in bile salt export) by directly recruiting histone methyltransferase CARM1, and ABCC2/MRP2 (involved in secretion of conjugated BAs) and ABCB4 (involved in secretion of phosphatidylcholine in the small intestine). Activates transcription of SLC27A5/BACS and BAAT (involved in BA conjugation), ABCB11/BSEP (involved in bile salt export) by directly recruiting histone methyltransferase CARM1, and ABCC2/MRP2 (involved in secretion of conjugated BAs) and ABCB4 (involved in secretion of phosphatidylcholine in the small intestine). In the intestine activates FGF19 expression and secretion leading to hepatic CYP7A1 repression. The function also involves the coordinated induction of hepatic KLB/beta-klotho expression. Regulates transcription of liver UGT2B4 and SULT2A1 involved in BA detoxification; binding to the UGT2B4 promoter seems to imply a monomeric transactivation independent of RXRA. Modulates lipid homeostasis by activating liver NR0B2/SHP-mediated repression of SREBF1 (involved in de novo lipogenesis), expression of PLTP (involved in HDL formation), SCARB1 (involved in HDL hepatic uptake), APOE, APOC1, APOC4, PPARA (involved in beta-oxidation of fatty acids), VLDLR and SDC1 (involved in the hepatic uptake of LDL and IDL remnants), and inhibiting expression of MTTP (involved in VLDL assembly). Increases expression of APOC2 (promoting lipoprotein lipase activity implicated in triglyceride clearance). Transrepresses APOA1 involving a monomeric competition with NR2A1 for binding to a DR1 element. Also reduces triglyceride clearance by inhibiting expression of ANGPTL3 and APOC3 (both involved in inhibition of lipoprotein lipase). Involved in glucose homeostasis by modulating hepatic gluconeogenesis through activation of NR0B2/SHP-mediated repression of respective genes. Modulates glycogen synthesis (inducing phosphorylation of glycogen synthase kinase-3). Modulates glucose-stimulated insulin secretion and is involved in insulin resistance. Involved in intestinal innate immunity. Plays a role in protecting the distal small intestine against bacterial overgrowth and preservation of the epithelial barrier. Down-regulates inflammatory cytokine expression in several types of immune cells including macrophages and mononuclear cells. Mediates trans-repression of TLR4-induced cytokine expression; the function seems to require its sumoylation and prevents N-CoR nuclear receptor corepressor clearance from target genes such as IL1B and NOS2. Involved in the TLR9-mediated protective mechanism in intestinal inflammation. Plays an anti-inflammatory role in liver inflammation; proposed to inhibit proinflammatory (but not antiapoptotic) NF-kappa-B signaling.

## Associated metabolites
Cholesterol; Chenodeoxycholic acid; Deoxycholic acid; Lithocholic acid; Farnesol